Relations of Homo sapiens OR10P1 in Comparative Toxicogenomics Database, through Pathway Commons
Pathway Commons computed the links between genes from records about chemicals. Many just mean that two genes share a chemical or a treatment in the cited papers.

OR10P1 is affected by 4,4'-sulfonyldiphenol [PMID 31601247]; CGP 52608 [PMID 28238834]; folic acid [PMID 21867686]; sodium arsenite [PMID 25879800].
OR10P1 is in a complex with RORA.